ETH 615
organism not stated, Comparative Toxicogenomics Database, MeSH C069967

Interactions in context:
- ETH 615 inhibits the reaction [Lipopolysaccharides results in increased expression of CXCL8] (PMID 8273557)

Effects on cell and tissue processes:
- ETH 615 inhibits the reaction [Calcimycin results in increased leukotriene biosynthetic process], in Leukocytes (PMID 8273557)
